Relations of Homo sapiens CCDC74A in Comparative Toxicogenomics Database, through Pathway Commons
This database curates links between chemicals and genes. Its gene-to-gene pairs are inferred by rule, often only because both genes are linked to the same chemical, so the cited papers may not show a direct effect.

CCDC74A has its expression controlled by TGFB1 [PMID 30165855].
CCDC74A is affected by 17beta-estradiol [PMID 30165855]; Aflatoxin B2 alpha [PMID 30157460]; Arsenic [PMID 32525701]; N(alpha)-methyl-L-tryptophan [PMID 31054353]; benzo[a]pyrene [PMID 27901495, 32234424]; doxorubicin [PMID 29803840]; methylmercury chloride [PMID 28001369]; p-chloromercuribenzoic acid [PMID 26272509]; phenylmercury acetate [PMID 26272509]; sodium arsenite [PMID 34032870]; sunitinib [PMID 31533062]; temozolomide [PMID 31758290].